TRA2A: innate immunity interactions
Curated in InnateDB. Organism: Homo sapiens.

BMI1 interacts with TRA2A (physical association). coimmunoprecipitation, epithelial cell, prostate gland, PMID 24457600; affinity chromatography technology, PMID 24457600
EED interacts with TRA2A (physical association). anti bait coimmunoprecipitation, epithelial cell, prostate gland, PMID 24457600; affinity chromatography technology, PMID 24457600
EZH2 interacts with TRA2A (physical association). anti bait coimmunoprecipitation, epithelial cell, prostate gland, PMID 24457600; affinity chromatography technology, PMID 24457600
Phosphorylation of TRA2A by SRPK2 (phosphorylation reaction; SRPK2 as enzyme, TRA2A as enzyme target). protein kinase assay, PMID 23602568
RNF2 interacts with TRA2A (physical association). coimmunoprecipitation, epithelial cell, prostate gland, PMID 24457600; affinity chromatography technology, PMID 24457600
SUZ12 interacts with TRA2A (physical association). anti bait coimmunoprecipitation, epithelial cell, prostate gland, PMID 24457600; affinity chromatography technology, PMID 24457600
ZNF22 interacts with TRA2A (physical association). anti tag coimmunoprecipitation, epithelial cell, embryonic kidney cell line, PMID 26186194